Reaction: an acyl phosphate (MNXM1999) + H2O (WATER) = a carboxylate (MNXM739617) + phosphate (MNXM9)
Not balanced or not checked.

The same reaction in each source database:
- MetaCyc: H2O + an acyl phosphate => phosphate + a carboxylate + H+

Names: acylphosphatase
EC numbers: 3.6.1.7 (acylphosphatase)
Source identifiers: MetaCyc ACYLPHOSPHATASE-RXN
MetaNetX MNXR146949
